Biofunctional magnesium-coated Ti6Al4V scaffolds promote autophagy-dependent apoptosis in osteosarcoma by activating the AMPK/mTOR/ULK1 signaling pathway
PMC8523865
